Felbamate metabolism
Organism: Bos taurus. WikiPathways WP3189.
This pathway was inferred from Homo sapiens pathway WP2816 with a 66.0% conversion rate.
Classified as: nervous system drug pathway

CYP metabolism of felbamate, with the metabolites 2-hydroxyfelbamate, p-hydroxyfelbamate, and 3-Hydroxy-2-phenylpropylcarbamate. The last further metabolizes to 3-carbamoyl-2-phenylpropionaldehyde, atropaldehyde, and 3-carbamoyl-2-phenylpropionic acid.

How the pathway is wired:
- Felbamate is converted to p-hydroxyfelbamate (catalysed by (CYP3A4, CYP2E1))
- Felbamate is converted to 3-Hydroxy-2-phenylpropyl carbamate (PMID 11823110)
- Felbamate is converted to 2-hydroxyfelbamate (catalysed by (CYP3A4, CYP2E1))
- 3-Hydroxy-2-phenylpropyl carbamate is converted to 3-carbamoyl-2-phenyl propionaldehyde (catalysed by 1.1.1.1)
- 3-carbamoyl-2-phenyl propionaldehyde is converted to atropaldehyde
- 3-carbamoyl-2-phenyl propionaldehyde is converted to 3-carbamoyl-2-phenyl propionic acid (catalysed by 1.2.1.5)

Members (2): CYP3A4, CYP2E1

Compounds: atropaldehyde (PubChem-compound 10312), 3-Hydroxy-2-phenylpropyl carbamate (Chemspider 184751), 3-carbamoyl-2-phenyl propionic acid (PubChem-compound 3025746), 3-carbamoyl-2-phenyl propionaldehyde (PubChem-compound 21350391), p-hydroxyfelbamate (Chemspider 8096945), Felbamate (HMDB0015084), 2-hydroxyfelbamate (Chemspider 8575477)

References:
- Glue P et al. (1997) Pharmacokinetic interactions with felbamate. In vitro-in vivo correlation. Clin Pharmacokinet. PMID 9314612
- Husain Z et al. (2002) Felbamate-induced apoptosis of hematopoietic cells is mediated by redox-sensitive and redox-independent pathways. Epilepsy Res. PMID 11823110